Organism: Homo sapiens
Modification: dephosphorylation

Substrates and sites (the sources may list a subunit or partner of the modifying enzyme):
MAPK1: Thr185 [HPRD, SIGNOR; PMID 8221888, 7535768]; Tyr187 [HPRD, SIGNOR; PMID 8221888, 8389479, 7535768]
MAPK3: Thr202 [SIGNOR; PMID 7535768]; Tyr204 [SIGNOR; PMID 7535768]
RUNX2: Ser118 [SIGNOR; PMID 27031422]

Enzyme: DUSP1
Protein name: Dual specificity protein phosphatase 1